MLF2: pathway-derived functional interactions
Reactome functional interaction network. Organism: Homo sapiens.

- MLF2 is acted on by [expression control] CTCF.